phenylethanol glycoconjugate biosynthesis

Organisms with evidence: Rosa
Source: PlantCyc 17.0

Identifier: PWY-7074
Pathway class: Aromatic Compound Biosynthesis; Aroma Compound Biosynthesis
Linked pathways: 2-phenylethanol -> phenylethanol biosynthesis
Expected taxonomic range: Spermatophyta
References: PMID 17636322, 12092844, 18175907

Summary:
2-Phenylethanol belongs to the main floral scent compounds found in the genus Rosa and many other flowering plants. It has been suggested that glucosidic bound scents or aromas constitute a pool from which the volatiles can be released in a controlled manner through the action of β-glucosidases. 2-Phenylethyl β-D-glucopyranoside is the most abundant glucoside found in roses and has been proposed to be involved as a precursor in the emission pattern of 2-phenylethanol. The emission pattern of various volatile scents has been reported to follow a diurnal rhythm ([PMID 17636322]) which in case of 2-phenylethanol was ascribed to the action of a β-glucosidase. Hayashi et al. () proposed a metabolic schema which included the glucosylation of 2-phenylethanol and hydrolyzing of 2-phenylethyl β-D-glucopyranoside as well as the reversible conversion of the aglycone into phenylacetaldehyde (see phenylethanol biosynthesis), hence creating the observed emission pattern of main volatile scents found in roses. Although the activity of the corresponding β-glucosidase did correlate with the emitted amount of 2-phenylethanol in roses no such diurnal relationship could be found for the amount of 2-phenylethyl β-D-glucopyranoside in Trifiolium repens indicating a species-dependent regimentation of scent patterns and release mechanisms. The 2-phenylethyl β-D-glucopyranoside glucosidase responsible for the cleavage of 2-phenylethyl β-D-glucopyranoside to produce 2-phenylethanol has been partially purified from roses [PMID 18175907]. In addition, the existence of a glucosyltransferase [PMID 12092844] has also been demonstrated in this plant, hence complementing the pair of enzymes which may well play a role in the controlled manner of release of major volatiles in flowering plants.

Steps:
1. 2-phenylethanol + UDP-α-D-glucose => 2-phenylethyl β-D-glucopyranoside + UDP + H+ (EC 2.4.1; RXN-13540)
   enzyme: phenylethanol glucosyltransferase [Rosa], gene not recorded; evidence: PMID 12092844. Note: Several mono- and disaccharides have been identified in rose flowers, of which 2-phenylethyl β-D-glucopyranoside represents the most abundant phenylethanol derived glucoside during flowering. The incorporation of deuterium-labeled phenylalanine into both 2-phenylethanol and 2-phenylethyl β-D-glucopyranoside strongly indicated the direct involvement of a phenylethanol-specific glucosyltransferase in the biosynthetic route. However, the enzyme and the gene encoding the protein remains to be found.
   follows step 2
2. 2-phenylethyl β-D-glucopyranoside + H2O => 2-phenylethanol + D-glucopyranose (EC 3.2.1; RXN-13541)
   enzyme: 2-phenylethyl β-D-glucopyranoside glucosidase [Rosa], gene not recorded; evidence: PMID 18175907, 12092844. Note: A β-glucosidase was partially purified from rose petals which was highly specific for β-D-glucopyranosides and expressed its highest activity towards 2-phenylethyl β-D-glucopyranoside. The protein is composed of two heterodimers (160 and 155 kDa, respectively) which itself may be composed of trimers of about 54 kDa. The enzyme was classified as an family 1 glucosidase. The existence of the enzyme and its involvement in the release of 2-phenylethanol from 2-phenylethyl β-D-glucopyranoside has been shown previously using a glycone-specific β-glucosidase inhibitor, i.e. 2-phenyl-N-glucosyl-acetamidiumbromide.
